MNXR183555: amorpha-4,11-diene 12 monooxygenase

Reaction: (+)-artemisinic alcohol + Flavin + H2O = (+)-amorpha-4,11-diene + Reduced flavin + O2
Not balanced or not checked.

The same reaction in each source database:
- ModelSEED rxn40588 (amorpha-4,11-diene 12 monooxygenase): O2 + Amorpha-4,11-diene + Reduced flavin = H2O + H+ + Flavin + artemisinic alcohol
